Organism: Bos taurus

Reactions
CDP-Ethanolamine + DG(18:4(6Z,9Z,12Z,15Z)/22:0/0:0) => Cytidine monophosphate + PE(18:4(6Z,9Z,12Z,15Z)/22:0)
CDP-Ethanolamine + DG(18:4(6Z,9Z,12Z,15Z)/22:1(13Z)/0:0) => Cytidine monophosphate + PE(18:4(6Z,9Z,12Z,15Z)/22:1(13Z))
CDP-Ethanolamine + DG(18:4(6Z,9Z,12Z,15Z)/22:2(13Z,16Z)/0:0) => Cytidine monophosphate + PE(18:4(6Z,9Z,12Z,15Z)/22:2(13Z,16Z))
CDP-Ethanolamine + DG(18:4(6Z,9Z,12Z,15Z)/22:4(7Z,10Z,13Z,16Z)/0:0) => Cytidine monophosphate + PE(18:4(6Z,9Z,12Z,15Z)/22:4(7Z,10Z,13Z,16Z))
CDP-Ethanolamine + DG(18:4(6Z,9Z,12Z,15Z)/22:5(4Z,7Z,10Z,13Z,16Z)/0:0) => Cytidine monophosphate + PE(18:4(6Z,9Z,12Z,15Z)/22:5(4Z,7Z,10Z,13Z,16Z))
CDP-Ethanolamine + DG(18:4(6Z,9Z,12Z,15Z)/22:5(7Z,10Z,13Z,16Z,19Z)/0:0) => Cytidine monophosphate + PE(18:4(6Z,9Z,12Z,15Z)/22:5(7Z,10Z,13Z,16Z,19Z))
CDP-Ethanolamine + DG(18:4(6Z,9Z,12Z,15Z)/22:6(4Z,7Z,10Z,13Z,16Z,19Z)/0:0) => Cytidine monophosphate + PE(18:4(6Z,9Z,12Z,15Z)/22:6(4Z,7Z,10Z,13Z,16Z,19Z))
CDP-Ethanolamine + DG(18:4(6Z,9Z,12Z,15Z)/24:0/0:0) => Cytidine monophosphate + PE(18:4(6Z,9Z,12Z,15Z)/24:0)
CDP-Ethanolamine + DG(14:0/20:4(8Z,11Z,14Z,17Z)/0:0) => Cytidine monophosphate + PE(14:0/20:4(8Z,11Z,14Z,17Z))
CDP-Ethanolamine + DG(18:4(6Z,9Z,12Z,15Z)/24:1(15Z)/0:0) => Cytidine monophosphate + PE(18:4(6Z,9Z,12Z,15Z)/24:1(15Z))
CDP-Ethanolamine + DG(20:0/20:0/0:0) => Cytidine monophosphate + PE(20:0/20:0)
CDP-Ethanolamine + DG(20:0/20:1(11Z)/0:0) => Cytidine monophosphate + PE(20:0/20:1(11Z))
CDP-Ethanolamine + DG(20:0/20:2(11Z,14Z)/0:0) => Cytidine monophosphate + PE(20:0/20:2(11Z,14Z))
CDP-Ethanolamine + DG(14:0/20:5(5Z,8Z,11Z,14Z,17Z)/0:0) => Cytidine monophosphate + PE(14:0/20:5(5Z,8Z,11Z,14Z,17Z))
CDP-Ethanolamine + DG(20:0/20:3(5Z,8Z,11Z)/0:0) => Cytidine monophosphate + PE(20:0/20:3(5Z,8Z,11Z))
CDP-Ethanolamine + DG(20:0/20:3(8Z,11Z,14Z)/0:0) => Cytidine monophosphate + PE(20:0/20:3(8Z,11Z,14Z))
CDP-Ethanolamine + DG(20:0/20:4(5Z,8Z,11Z,14Z)/0:0) => Cytidine monophosphate + PE(20:0/20:4(5Z,8Z,11Z,14Z))
CDP-Ethanolamine + DG(20:0/20:4(8Z,11Z,14Z,17Z)/0:0) => Cytidine monophosphate + PE(20:0/20:4(8Z,11Z,14Z,17Z))
CDP-Ethanolamine + DG(20:0/20:5(5Z,8Z,11Z,14Z,17Z)/0:0) => Cytidine monophosphate + PE(20:0/20:5(5Z,8Z,11Z,14Z,17Z))
CDP-Ethanolamine + DG(20:0/22:0/0:0) => Cytidine monophosphate + PE(20:0/22:0)
CDP-Ethanolamine + DG(20:0/22:1(13Z)/0:0) => Cytidine monophosphate + PE(20:0/22:1(13Z))
CDP-Ethanolamine + DG(14:0/22:0/0:0) => Cytidine monophosphate + PE(14:0/22:0)
CDP-Ethanolamine + DG(20:0/22:2(13Z,16Z)/0:0) => Cytidine monophosphate + PE(20:0/22:2(13Z,16Z))
CDP-Ethanolamine + DG(20:0/22:4(7Z,10Z,13Z,16Z)/0:0) => Cytidine monophosphate + PE(20:0/22:4(7Z,10Z,13Z,16Z))
CDP-Ethanolamine + DG(20:0/22:5(4Z,7Z,10Z,13Z,16Z)/0:0) => Cytidine monophosphate + PE(20:0/22:5(4Z,7Z,10Z,13Z,16Z))
CDP-Ethanolamine + DG(20:0/22:5(7Z,10Z,13Z,16Z,19Z)/0:0) => Cytidine monophosphate + PE(20:0/22:5(7Z,10Z,13Z,16Z,19Z))
CDP-Ethanolamine + DG(20:0/22:6(4Z,7Z,10Z,13Z,16Z,19Z)/0:0) => Cytidine monophosphate + PE(20:0/22:6(4Z,7Z,10Z,13Z,16Z,19Z))
CDP-Ethanolamine + DG(20:0/24:0/0:0) => Cytidine monophosphate + PE(20:0/24:0)
CDP-Ethanolamine + DG(20:0/24:1(15Z)/0:0) => Cytidine monophosphate + PE(20:0/24:1(15Z))
CDP-Ethanolamine + DG(14:0/22:1(13Z)/0:0) => Cytidine monophosphate + PE(14:0/22:1(13Z))
CDP-Ethanolamine + DG(20:1(11Z)/20:1(11Z)/0:0) => Cytidine monophosphate + PE(20:1(11Z)/20:1(11Z))
CDP-Ethanolamine + DG(20:1(11Z)/20:2(11Z,14Z)/0:0) => Cytidine monophosphate + PE(20:1(11Z)/20:2(11Z,14Z))
CDP-Ethanolamine + DG(20:1(11Z)/20:3(5Z,8Z,11Z)/0:0) => Cytidine monophosphate + PE(20:1(11Z)/20:3(5Z,8Z,11Z))
CDP-Ethanolamine + DG(20:1(11Z)/20:3(8Z,11Z,14Z)/0:0) => Cytidine monophosphate + PE(20:1(11Z)/20:3(8Z,11Z,14Z))
CDP-Ethanolamine + DG(20:1(11Z)/20:4(5Z,8Z,11Z,14Z)/0:0) => Cytidine monophosphate + PE(20:1(11Z)/20:4(5Z,8Z,11Z,14Z))
CDP-Ethanolamine + DG(20:1(11Z)/20:4(8Z,11Z,14Z,17Z)/0:0) => Cytidine monophosphate + PE(20:1(11Z)/20:4(8Z,11Z,14Z,17Z))
CDP-Ethanolamine + DG(20:1(11Z)/20:5(5Z,8Z,11Z,14Z,17Z)/0:0) => Cytidine monophosphate + PE(20:1(11Z)/20:5(5Z,8Z,11Z,14Z,17Z))
CDP-Ethanolamine + DG(14:0/22:2(13Z,16Z)/0:0) => Cytidine monophosphate + PE(14:0/22:2(13Z,16Z))
CDP-Ethanolamine + DG(20:1(11Z)/22:0/0:0) => Cytidine monophosphate + PE(20:1(11Z)/22:0)
CDP-Ethanolamine + DG(20:1(11Z)/22:1(13Z)/0:0) => Cytidine monophosphate + PE(20:1(11Z)/22:1(13Z))
CDP-Ethanolamine + DG(20:1(11Z)/22:2(13Z,16Z)/0:0) => Cytidine monophosphate + PE(20:1(11Z)/22:2(13Z,16Z))
CDP-Ethanolamine + DG(20:1(11Z)/22:4(7Z,10Z,13Z,16Z)/0:0) => Cytidine monophosphate + PE(20:1(11Z)/22:4(7Z,10Z,13Z,16Z))
CDP-Ethanolamine + DG(14:0/22:4(7Z,10Z,13Z,16Z)/0:0) => Cytidine monophosphate + PE(14:0/22:4(7Z,10Z,13Z,16Z))
CDP-Ethanolamine + DG(20:1(11Z)/22:5(4Z,7Z,10Z,13Z,16Z)/0:0) => Cytidine monophosphate + PE(20:1(11Z)/22:5(4Z,7Z,10Z,13Z,16Z))
CDP-Ethanolamine + DG(20:1(11Z)/22:5(7Z,10Z,13Z,16Z,19Z)/0:0) => Cytidine monophosphate + PE(20:1(11Z)/22:5(7Z,10Z,13Z,16Z,19Z))
CDP-Ethanolamine + DG(20:1(11Z)/22:6(4Z,7Z,10Z,13Z,16Z,19Z)/0:0) => Cytidine monophosphate + PE(20:1(11Z)/22:6(4Z,7Z,10Z,13Z,16Z,19Z))
CDP-Ethanolamine + DG(20:1(11Z)/24:0/0:0) => Cytidine monophosphate + PE(20:1(11Z)/24:0)
CDP-Ethanolamine + DG(20:1(11Z)/24:1(15Z)/0:0) => Cytidine monophosphate + PE(20:1(11Z)/24:1(15Z))
CDP-Ethanolamine + DG(20:2(11Z,14Z)/20:2(11Z,14Z)/0:0) => Cytidine monophosphate + PE(20:2(11Z,14Z)/20:2(11Z,14Z))
CDP-Ethanolamine + DG(20:2(11Z,14Z)/20:3(5Z,8Z,11Z)/0:0) => Cytidine monophosphate + PE(20:2(11Z,14Z)/20:3(5Z,8Z,11Z))
CDP-Ethanolamine + DG(20:2(11Z,14Z)/20:3(8Z,11Z,14Z)/0:0) => Cytidine monophosphate + PE(20:2(11Z,14Z)/20:3(8Z,11Z,14Z))
CDP-Ethanolamine + DG(20:2(11Z,14Z)/20:4(5Z,8Z,11Z,14Z)/0:0) => Cytidine monophosphate + PE(20:2(11Z,14Z)/20:4(5Z,8Z,11Z,14Z))
CDP-Ethanolamine + DG(20:2(11Z,14Z)/20:4(8Z,11Z,14Z,17Z)/0:0) => Cytidine monophosphate + PE(20:2(11Z,14Z)/20:4(8Z,11Z,14Z,17Z))
CDP-Ethanolamine + DG(14:0/22:5(4Z,7Z,10Z,13Z,16Z)/0:0) => Cytidine monophosphate + PE(14:0/22:5(4Z,7Z,10Z,13Z,16Z))
CDP-Ethanolamine + DG(20:2(11Z,14Z)/20:5(5Z,8Z,11Z,14Z,17Z)/0:0) => Cytidine monophosphate + PE(20:2(11Z,14Z)/20:5(5Z,8Z,11Z,14Z,17Z))
CDP-Ethanolamine + DG(20:2(11Z,14Z)/22:0/0:0) => Cytidine monophosphate + PE(20:2(11Z,14Z)/22:0)
CDP-Ethanolamine + DG(20:2(11Z,14Z)/22:1(13Z)/0:0) => Cytidine monophosphate + PE(20:2(11Z,14Z)/22:1(13Z))
CDP-Ethanolamine + DG(20:2(11Z,14Z)/22:2(13Z,16Z)/0:0) => Cytidine monophosphate + PE(20:2(11Z,14Z)/22:2(13Z,16Z))
CDP-Ethanolamine + DG(20:2(11Z,14Z)/22:4(7Z,10Z,13Z,16Z)/0:0) => Cytidine monophosphate + PE(20:2(11Z,14Z)/22:4(7Z,10Z,13Z,16Z))
CDP-Ethanolamine + DG(20:2(11Z,14Z)/22:5(4Z,7Z,10Z,13Z,16Z)/0:0) => Cytidine monophosphate + PE(20:2(11Z,14Z)/22:5(4Z,7Z,10Z,13Z,16Z))
CDP-Ethanolamine + DG(20:2(11Z,14Z)/22:5(7Z,10Z,13Z,16Z,19Z)/0:0) => Cytidine monophosphate + PE(20:2(11Z,14Z)/22:5(7Z,10Z,13Z,16Z,19Z))
CDP-Ethanolamine + DG(20:2(11Z,14Z)/22:6(4Z,7Z,10Z,13Z,16Z,19Z)/0:0) => Cytidine monophosphate + PE(20:2(11Z,14Z)/22:6(4Z,7Z,10Z,13Z,16Z,19Z))
CDP-Ethanolamine + DG(20:2(11Z,14Z)/24:0/0:0) => Cytidine monophosphate + PE(20:2(11Z,14Z)/24:0)
CDP-Ethanolamine + DG(20:2(11Z,14Z)/24:1(15Z)/0:0) => Cytidine monophosphate + PE(20:2(11Z,14Z)/24:1(15Z))
CDP-Ethanolamine + DG(14:0/22:5(7Z,10Z,13Z,16Z,19Z)/0:0) => Cytidine monophosphate + PE(14:0/22:5(7Z,10Z,13Z,16Z,19Z))
CDP-Ethanolamine + DG(20:3(5Z,8Z,11Z)/20:3(5Z,8Z,11Z)/0:0) => Cytidine monophosphate + PE(20:3(5Z,8Z,11Z)/20:3(5Z,8Z,11Z))
CDP-Ethanolamine + DG(20:3(5Z,8Z,11Z)/20:3(8Z,11Z,14Z)/0:0) => Cytidine monophosphate + PE(20:3(5Z,8Z,11Z)/20:3(8Z,11Z,14Z))
CDP-Ethanolamine + DG(20:3(5Z,8Z,11Z)/20:4(5Z,8Z,11Z,14Z)/0:0) => Cytidine monophosphate + PE(20:3(5Z,8Z,11Z)/20:4(5Z,8Z,11Z,14Z))
CDP-Ethanolamine + DG(20:3(5Z,8Z,11Z)/20:4(8Z,11Z,14Z,17Z)/0:0) => Cytidine monophosphate + PE(20:3(5Z,8Z,11Z)/20:4(8Z,11Z,14Z,17Z))
CDP-Ethanolamine + DG(20:3(5Z,8Z,11Z)/20:5(5Z,8Z,11Z,14Z,17Z)/0:0) => Cytidine monophosphate + PE(20:3(5Z,8Z,11Z)/20:5(5Z,8Z,11Z,14Z,17Z))
CDP-Ethanolamine + DG(20:3(5Z,8Z,11Z)/22:0/0:0) => Cytidine monophosphate + PE(20:3(5Z,8Z,11Z)/22:0)
CDP-Ethanolamine + DG(20:3(5Z,8Z,11Z)/22:1(13Z)/0:0) => Cytidine monophosphate + PE(20:3(5Z,8Z,11Z)/22:1(13Z))
CDP-Ethanolamine + DG(20:3(5Z,8Z,11Z)/22:2(13Z,16Z)/0:0) => Cytidine monophosphate + PE(20:3(5Z,8Z,11Z)/22:2(13Z,16Z))
CDP-Ethanolamine + DG(20:3(5Z,8Z,11Z)/22:4(7Z,10Z,13Z,16Z)/0:0) => Cytidine monophosphate + PE(20:3(5Z,8Z,11Z)/22:4(7Z,10Z,13Z,16Z))
CDP-Ethanolamine + DG(20:3(5Z,8Z,11Z)/22:5(4Z,7Z,10Z,13Z,16Z)/0:0) => Cytidine monophosphate + PE(20:3(5Z,8Z,11Z)/22:5(4Z,7Z,10Z,13Z,16Z))
CDP-Ethanolamine + DG(14:0/22:6(4Z,7Z,10Z,13Z,16Z,19Z)/0:0) => Cytidine monophosphate + PE(14:0/22:6(4Z,7Z,10Z,13Z,16Z,19Z))
CDP-Ethanolamine + DG(20:3(5Z,8Z,11Z)/22:5(7Z,10Z,13Z,16Z,19Z)/0:0) => Cytidine monophosphate + PE(20:3(5Z,8Z,11Z)/22:5(7Z,10Z,13Z,16Z,19Z))
CDP-Ethanolamine + DG(20:3(5Z,8Z,11Z)/24:0/0:0) => Cytidine monophosphate + PE(20:3(5Z,8Z,11Z)/24:0)
CDP-Ethanolamine + DG(20:3(5Z,8Z,11Z)/24:1(15Z)/0:0) => Cytidine monophosphate + PE(20:3(5Z,8Z,11Z)/24:1(15Z))
CDP-Ethanolamine + DG(20:3(8Z,11Z,14Z)/20:3(8Z,11Z,14Z)/0:0) => Cytidine monophosphate + PE(20:3(8Z,11Z,14Z)/20:3(8Z,11Z,14Z))
CDP-Ethanolamine + DG(20:3(8Z,11Z,14Z)/20:4(5Z,8Z,11Z,14Z)/0:0) => Cytidine monophosphate + PE(20:3(8Z,11Z,14Z)/20:4(5Z,8Z,11Z,14Z))
CDP-Ethanolamine + DG(20:3(8Z,11Z,14Z)/20:4(8Z,11Z,14Z,17Z)/0:0) => Cytidine monophosphate + PE(20:3(8Z,11Z,14Z)/20:4(8Z,11Z,14Z,17Z))
CDP-Ethanolamine + DG(20:3(8Z,11Z,14Z)/20:5(5Z,8Z,11Z,14Z,17Z)/0:0) => Cytidine monophosphate + PE(20:3(8Z,11Z,14Z)/20:5(5Z,8Z,11Z,14Z,17Z))
CDP-Ethanolamine + DG(20:3(8Z,11Z,14Z)/22:0/0:0) => Cytidine monophosphate + PE(20:3(8Z,11Z,14Z)/22:0)
CDP-Ethanolamine + DG(20:3(8Z,11Z,14Z)/22:1(13Z)/0:0) => Cytidine monophosphate + PE(20:3(8Z,11Z,14Z)/22:1(13Z))
CDP-Ethanolamine + DG(20:3(8Z,11Z,14Z)/22:2(13Z,16Z)/0:0) => Cytidine monophosphate + PE(20:3(8Z,11Z,14Z)/22:2(13Z,16Z))
CDP-Ethanolamine + DG(14:0/24:0/0:0) => Cytidine monophosphate + PE(14:0/24:0)
CDP-Ethanolamine + DG(20:3(8Z,11Z,14Z)/22:4(7Z,10Z,13Z,16Z)/0:0) => Cytidine monophosphate + PE(20:3(8Z,11Z,14Z)/22:4(7Z,10Z,13Z,16Z))
CDP-Ethanolamine + DG(20:3(8Z,11Z,14Z)/22:5(4Z,7Z,10Z,13Z,16Z)/0:0) => Cytidine monophosphate + PE(20:3(8Z,11Z,14Z)/22:5(4Z,7Z,10Z,13Z,16Z))
CDP-Ethanolamine + DG(20:3(8Z,11Z,14Z)/22:5(7Z,10Z,13Z,16Z,19Z)/0:0) => Cytidine monophosphate + PE(20:3(8Z,11Z,14Z)/22:5(7Z,10Z,13Z,16Z,19Z))
CDP-Ethanolamine + DG(20:3(8Z,11Z,14Z)/22:6(4Z,7Z,10Z,13Z,16Z,19Z)/0:0) => Cytidine monophosphate + PE(20:3(8Z,11Z,14Z)/22:6(4Z,7Z,10Z,13Z,16Z,19Z))
CDP-Ethanolamine + DG(20:3(8Z,11Z,14Z)/24:0/0:0) => Cytidine monophosphate + PE(20:3(8Z,11Z,14Z)/24:0)
CDP-Ethanolamine + DG(20:3(8Z,11Z,14Z)/24:1(15Z)/0:0) => Cytidine monophosphate + PE(20:3(8Z,11Z,14Z)/24:1(15Z))
CDP-Ethanolamine + DG(20:4(5Z,8Z,11Z,14Z)/20:4(5Z,8Z,11Z,14Z)/0:0) => Cytidine monophosphate + PE(20:4(5Z,8Z,11Z,14Z)/20:4(5Z,8Z,11Z,14Z))
CDP-Ethanolamine + DG(20:4(5Z,8Z,11Z,14Z)/20:4(8Z,11Z,14Z,17Z)/0:0) => Cytidine monophosphate + PE(20:4(5Z,8Z,11Z,14Z)/20:4(8Z,11Z,14Z,17Z))
CDP-Ethanolamine + DG(20:4(5Z,8Z,11Z,14Z)/20:5(5Z,8Z,11Z,14Z,17Z)/0:0) => Cytidine monophosphate + PE(20:4(5Z,8Z,11Z,14Z)/20:5(5Z,8Z,11Z,14Z,17Z))
CDP-Ethanolamine + DG(20:4(5Z,8Z,11Z,14Z)/22:0/0:0) => Cytidine monophosphate + PE(20:4(5Z,8Z,11Z,14Z)/22:0)
CDP-Ethanolamine + DG(14:0/24:1(15Z)/0:0) => Cytidine monophosphate + PE(14:0/24:1(15Z))
CDP-Ethanolamine + DG(20:4(5Z,8Z,11Z,14Z)/22:1(13Z)/0:0) => Cytidine monophosphate + PE(20:4(5Z,8Z,11Z,14Z)/22:1(13Z))
CDP-Ethanolamine + DG(20:4(5Z,8Z,11Z,14Z)/22:2(13Z,16Z)/0:0) => Cytidine monophosphate + PE(20:4(5Z,8Z,11Z,14Z)/22:2(13Z,16Z))
CDP-Ethanolamine + DG(20:4(5Z,8Z,11Z,14Z)/22:4(7Z,10Z,13Z,16Z)/0:0) => Cytidine monophosphate + PE(20:4(5Z,8Z,11Z,14Z)/22:4(7Z,10Z,13Z,16Z))
CDP-Ethanolamine + DG(20:4(5Z,8Z,11Z,14Z)/22:5(4Z,7Z,10Z,13Z,16Z)/0:0) => Cytidine monophosphate + PE(20:4(5Z,8Z,11Z,14Z)/22:5(4Z,7Z,10Z,13Z,16Z))
CDP-Ethanolamine + DG(20:4(5Z,8Z,11Z,14Z)/22:5(7Z,10Z,13Z,16Z,19Z)/0:0) => Cytidine monophosphate + PE(20:4(5Z,8Z,11Z,14Z)/22:5(7Z,10Z,13Z,16Z,19Z))
CDP-Ethanolamine + DG(20:4(5Z,8Z,11Z,14Z)/22:6(4Z,7Z,10Z,13Z,16Z,19Z)/0:0) => Cytidine monophosphate + PE(20:4(5Z,8Z,11Z,14Z)/22:6(4Z,7Z,10Z,13Z,16Z,19Z))
CDP-Ethanolamine + DG(20:4(5Z,8Z,11Z,14Z)/24:0/0:0) => Cytidine monophosphate + PE(20:4(5Z,8Z,11Z,14Z)/24:0)
CDP-Ethanolamine + DG(20:4(5Z,8Z,11Z,14Z)/24:1(15Z)/0:0) => Cytidine monophosphate + PE(20:4(5Z,8Z,11Z,14Z)/24:1(15Z))
CDP-Ethanolamine + DG(20:4(8Z,11Z,14Z,17Z)/20:4(8Z,11Z,14Z,17Z)/0:0) => Cytidine monophosphate + PE(20:4(8Z,11Z,14Z,17Z)/20:4(8Z,11Z,14Z,17Z))
CDP-Ethanolamine + DG(20:4(8Z,11Z,14Z,17Z)/20:5(5Z,8Z,11Z,14Z,17Z)/0:0) => Cytidine monophosphate + PE(20:4(8Z,11Z,14Z,17Z)/20:5(5Z,8Z,11Z,14Z,17Z))
CDP-Ethanolamine + DG(14:1(9Z)/14:1(9Z)/0:0) => Cytidine monophosphate + PE(14:1(9Z)/14:1(9Z))
CDP-Ethanolamine + DG(20:4(8Z,11Z,14Z,17Z)/22:0/0:0) => Cytidine monophosphate + PE(20:4(8Z,11Z,14Z,17Z)/22:0)
CDP-Ethanolamine + DG(20:4(8Z,11Z,14Z,17Z)/22:1(13Z)/0:0) => Cytidine monophosphate + PE(20:4(8Z,11Z,14Z,17Z)/22:1(13Z))
CDP-Ethanolamine + DG(20:4(8Z,11Z,14Z,17Z)/22:2(13Z,16Z)/0:0) => Cytidine monophosphate + PE(20:4(8Z,11Z,14Z,17Z)/22:2(13Z,16Z))
CDP-Ethanolamine + DG(20:4(8Z,11Z,14Z,17Z)/22:4(7Z,10Z,13Z,16Z)/0:0) => Cytidine monophosphate + PE(20:4(8Z,11Z,14Z,17Z)/22:4(7Z,10Z,13Z,16Z))
CDP-Ethanolamine + DG(20:4(8Z,11Z,14Z,17Z)/22:5(4Z,7Z,10Z,13Z,16Z)/0:0) => Cytidine monophosphate + PE(20:4(8Z,11Z,14Z,17Z)/22:5(4Z,7Z,10Z,13Z,16Z))
CDP-Ethanolamine + DG(20:4(8Z,11Z,14Z,17Z)/22:5(7Z,10Z,13Z,16Z,19Z)/0:0) => Cytidine monophosphate + PE(20:4(8Z,11Z,14Z,17Z)/22:5(7Z,10Z,13Z,16Z,19Z))
CDP-Ethanolamine + DG(20:4(8Z,11Z,14Z,17Z)/22:6(4Z,7Z,10Z,13Z,16Z,19Z)/0:0) => Cytidine monophosphate + PE(20:4(8Z,11Z,14Z,17Z)/22:6(4Z,7Z,10Z,13Z,16Z,19Z))
CDP-Ethanolamine + DG(20:4(8Z,11Z,14Z,17Z)/24:0/0:0) => Cytidine monophosphate + PE(20:4(8Z,11Z,14Z,17Z)/24:0)
CDP-Ethanolamine + DG(20:4(8Z,11Z,14Z,17Z)/24:1(15Z)/0:0) => Cytidine monophosphate + PE(20:4(8Z,11Z,14Z,17Z)/24:1(15Z))
CDP-Ethanolamine + DG(20:5(5Z,8Z,11Z,14Z,17Z)/20:5(5Z,8Z,11Z,14Z,17Z)/0:0) => Cytidine monophosphate + PE(20:5(5Z,8Z,11Z,14Z,17Z)/20:5(5Z,8Z,11Z,14Z,17Z))
CDP-Ethanolamine + DG(14:1(9Z)/15:0/0:0) => Cytidine monophosphate + PE(14:1(9Z)/15:0)
CDP-Ethanolamine + DG(20:5(5Z,8Z,11Z,14Z,17Z)/22:0/0:0) => Cytidine monophosphate + PE(20:5(5Z,8Z,11Z,14Z,17Z)/22:0)
CDP-Ethanolamine + DG(20:5(5Z,8Z,11Z,14Z,17Z)/22:1(13Z)/0:0) => Cytidine monophosphate + PE(20:5(5Z,8Z,11Z,14Z,17Z)/22:1(13Z))
CDP-Ethanolamine + DG(20:5(5Z,8Z,11Z,14Z,17Z)/22:2(13Z,16Z)/0:0) => Cytidine monophosphate + PE(20:5(5Z,8Z,11Z,14Z,17Z)/22:2(13Z,16Z))
CDP-Ethanolamine + DG(20:5(5Z,8Z,11Z,14Z,17Z)/22:4(7Z,10Z,13Z,16Z)/0:0) => Cytidine monophosphate + PE(20:5(5Z,8Z,11Z,14Z,17Z)/22:4(7Z,10Z,13Z,16Z))
CDP-Ethanolamine + DG(20:5(5Z,8Z,11Z,14Z,17Z)/22:5(4Z,7Z,10Z,13Z,16Z)/0:0) => Cytidine monophosphate + PE(20:5(5Z,8Z,11Z,14Z,17Z)/22:5(4Z,7Z,10Z,13Z,16Z))
CDP-Ethanolamine + DG(20:5(5Z,8Z,11Z,14Z,17Z)/22:5(7Z,10Z,13Z,16Z,19Z)/0:0) => Cytidine monophosphate + PE(20:5(5Z,8Z,11Z,14Z,17Z)/22:5(7Z,10Z,13Z,16Z,19Z))
CDP-Ethanolamine + DG(20:5(5Z,8Z,11Z,14Z,17Z)/22:6(4Z,7Z,10Z,13Z,16Z,19Z)/0:0) => Cytidine monophosphate + PE(20:5(5Z,8Z,11Z,14Z,17Z)/22:6(4Z,7Z,10Z,13Z,16Z,19Z))
CDP-Ethanolamine + DG(20:5(5Z,8Z,11Z,14Z,17Z)/24:0/0:0) => Cytidine monophosphate + PE(20:5(5Z,8Z,11Z,14Z,17Z)/24:0)
CDP-Ethanolamine + DG(20:5(5Z,8Z,11Z,14Z,17Z)/24:1(15Z)/0:0) => Cytidine monophosphate + PE(20:5(5Z,8Z,11Z,14Z,17Z)/24:1(15Z))
CDP-Ethanolamine + DG(22:0/22:0/0:0) => Cytidine monophosphate + PE(22:0/22:0)
CDP-Ethanolamine + DG(14:1(9Z)/16:0/0:0) => Cytidine monophosphate + PE(14:1(9Z)/16:0)
CDP-Ethanolamine + DG(22:0/22:1(13Z)/0:0) => Cytidine monophosphate + PE(22:0/22:1(13Z))
CDP-Ethanolamine + DG(22:0/22:2(13Z,16Z)/0:0) => Cytidine monophosphate + PE(22:0/22:2(13Z,16Z))
CDP-Ethanolamine + DG(22:0/22:4(7Z,10Z,13Z,16Z)/0:0) => Cytidine monophosphate + PE(22:0/22:4(7Z,10Z,13Z,16Z))
CDP-Ethanolamine + DG(22:0/22:5(4Z,7Z,10Z,13Z,16Z)/0:0) => Cytidine monophosphate + PE(22:0/22:5(4Z,7Z,10Z,13Z,16Z))
CDP-Ethanolamine + DG(14:1(9Z)/16:1(9Z)/0:0) => Cytidine monophosphate + PE(14:1(9Z)/16:1(9Z))
CDP-Ethanolamine + DG(22:0/22:5(7Z,10Z,13Z,16Z,19Z)/0:0) => Cytidine monophosphate + PE(22:0/22:5(7Z,10Z,13Z,16Z,19Z))
CDP-Ethanolamine + DG(22:0/22:6(4Z,7Z,10Z,13Z,16Z,19Z)/0:0) => Cytidine monophosphate + PE(22:0/22:6(4Z,7Z,10Z,13Z,16Z,19Z))
CDP-Ethanolamine + DG(22:0/24:0/0:0) => Cytidine monophosphate + PE(22:0/24:0)
CDP-Ethanolamine + DG(22:0/24:1(15Z)/0:0) => Cytidine monophosphate + PE(22:0/24:1(15Z))
CDP-Ethanolamine + DG(22:1(13Z)/22:1(13Z)/0:0) => Cytidine monophosphate + PE(22:1(13Z)/22:1(13Z))
CDP-Ethanolamine + DG(22:1(13Z)/22:2(13Z,16Z)/0:0) => Cytidine monophosphate + PE(22:1(13Z)/22:2(13Z,16Z))
CDP-Ethanolamine + DG(22:1(13Z)/22:4(7Z,10Z,13Z,16Z)/0:0) => Cytidine monophosphate + PE(22:1(13Z)/22:4(7Z,10Z,13Z,16Z))
CDP-Ethanolamine + DG(14:1(9Z)/18:0/0:0) => Cytidine monophosphate + PE(14:1(9Z)/18:0)
CDP-Ethanolamine + DG(22:1(13Z)/22:5(4Z,7Z,10Z,13Z,16Z)/0:0) => Cytidine monophosphate + PE(22:1(13Z)/22:5(4Z,7Z,10Z,13Z,16Z))
CDP-Ethanolamine + DG(22:1(13Z)/22:5(7Z,10Z,13Z,16Z,19Z)/0:0) => Cytidine monophosphate + PE(22:1(13Z)/22:5(7Z,10Z,13Z,16Z,19Z))
CDP-Ethanolamine + DG(22:1(13Z)/22:6(4Z,7Z,10Z,13Z,16Z,19Z)/0:0) => Cytidine monophosphate + PE(22:1(13Z)/22:6(4Z,7Z,10Z,13Z,16Z,19Z))
CDP-Ethanolamine + DG(22:1(13Z)/24:0/0:0) => Cytidine monophosphate + PE(22:1(13Z)/24:0)
CDP-Ethanolamine + DG(22:1(13Z)/24:1(15Z)/0:0) => Cytidine monophosphate + PE(22:1(13Z)/24:1(15Z))
CDP-Ethanolamine + DG(22:2(13Z,16Z)/22:2(13Z,16Z)/0:0) => Cytidine monophosphate + PE(22:2(13Z,16Z)/22:2(13Z,16Z))
CDP-Ethanolamine + DG(22:2(13Z,16Z)/22:4(7Z,10Z,13Z,16Z)/0:0) => Cytidine monophosphate + PE(22:2(13Z,16Z)/22:4(7Z,10Z,13Z,16Z))
CDP-Ethanolamine + DG(22:2(13Z,16Z)/22:5(7Z,10Z,13Z,16Z,19Z)/0:0) => Cytidine monophosphate + PE(22:2(13Z,16Z)/22:5(7Z,10Z,13Z,16Z,19Z))
CDP-Ethanolamine + DG(22:2(13Z,16Z)/22:6(4Z,7Z,10Z,13Z,16Z,19Z)/0:0) => Cytidine monophosphate + PE(22:2(13Z,16Z)/22:6(4Z,7Z,10Z,13Z,16Z,19Z))
CDP-Ethanolamine + DG(22:2(13Z,16Z)/24:0/0:0) => Cytidine monophosphate + PE(22:2(13Z,16Z)/24:0)
CDP-Ethanolamine + DG(14:1(9Z)/18:1(11Z)/0:0) => Cytidine monophosphate + PE(14:1(9Z)/18:1(11Z))
CDP-Ethanolamine + DG(22:2(13Z,16Z)/24:1(15Z)/0:0) => Cytidine monophosphate + PE(22:2(13Z,16Z)/24:1(15Z))
CDP-Ethanolamine + DG(22:4(7Z,10Z,13Z,16Z)/22:4(7Z,10Z,13Z,16Z)/0:0) => Cytidine monophosphate + PE(22:4(7Z,10Z,13Z,16Z)/22:4(7Z,10Z,13Z,16Z))
CDP-Ethanolamine + DG(22:4(7Z,10Z,13Z,16Z)/22:5(4Z,7Z,10Z,13Z,16Z)/0:0) => Cytidine monophosphate + PE(22:4(7Z,10Z,13Z,16Z)/22:5(4Z,7Z,10Z,13Z,16Z))
CDP-Ethanolamine + DG(22:4(7Z,10Z,13Z,16Z)/22:5(7Z,10Z,13Z,16Z,19Z)/0:0) => Cytidine monophosphate + PE(22:4(7Z,10Z,13Z,16Z)/22:5(7Z,10Z,13Z,16Z,19Z))
CDP-Ethanolamine + DG(22:4(7Z,10Z,13Z,16Z)/22:6(4Z,7Z,10Z,13Z,16Z,19Z)/0:0) => Cytidine monophosphate + PE(22:4(7Z,10Z,13Z,16Z)/22:6(4Z,7Z,10Z,13Z,16Z,19Z))
CDP-Ethanolamine + DG(22:4(7Z,10Z,13Z,16Z)/24:0/0:0) => Cytidine monophosphate + PE(22:4(7Z,10Z,13Z,16Z)/24:0)
CDP-Ethanolamine + DG(22:4(7Z,10Z,13Z,16Z)/24:1(15Z)/0:0) => Cytidine monophosphate + PE(22:4(7Z,10Z,13Z,16Z)/24:1(15Z))
CDP-Ethanolamine + DG(22:5(4Z,7Z,10Z,13Z,16Z)/22:5(4Z,7Z,10Z,13Z,16Z)/0:0) => Cytidine monophosphate + PE(22:5(4Z,7Z,10Z,13Z,16Z)/22:5(4Z,7Z,10Z,13Z,16Z))
CDP-Ethanolamine + DG(22:5(4Z,7Z,10Z,13Z,16Z)/22:5(7Z,10Z,13Z,16Z,19Z)/0:0) => Cytidine monophosphate + PE(22:5(4Z,7Z,10Z,13Z,16Z)/22:5(7Z,10Z,13Z,16Z,19Z))
CDP-Ethanolamine + DG(22:5(4Z,7Z,10Z,13Z,16Z)/22:6(4Z,7Z,10Z,13Z,16Z,19Z)/0:0) => Cytidine monophosphate + PE(22:5(4Z,7Z,10Z,13Z,16Z)/22:6(4Z,7Z,10Z,13Z,16Z,19Z))
CDP-Ethanolamine + DG(14:1(9Z)/18:1(9Z)/0:0) => Cytidine monophosphate + PE(14:1(9Z)/18:1(9Z))
CDP-Ethanolamine + DG(22:5(4Z,7Z,10Z,13Z,16Z)/24:0/0:0) => Cytidine monophosphate + PE(22:5(4Z,7Z,10Z,13Z,16Z)/24:0)
CDP-Ethanolamine + DG(22:5(4Z,7Z,10Z,13Z,16Z)/24:1(15Z)/0:0) => Cytidine monophosphate + PE(22:5(4Z,7Z,10Z,13Z,16Z)/24:1(15Z))
CDP-Ethanolamine + DG(22:5(7Z,10Z,13Z,16Z,19Z)/22:5(7Z,10Z,13Z,16Z,19Z)/0:0) => Cytidine monophosphate + PE(22:5(7Z,10Z,13Z,16Z,19Z)/22:5(7Z,10Z,13Z,16Z,19Z))
CDP-Ethanolamine + DG(22:5(7Z,10Z,13Z,16Z,19Z)/22:6(4Z,7Z,10Z,13Z,16Z,19Z)/0:0) => Cytidine monophosphate + PE(22:5(7Z,10Z,13Z,16Z,19Z)/22:6(4Z,7Z,10Z,13Z,16Z,19Z))
CDP-Ethanolamine + DG(22:5(7Z,10Z,13Z,16Z,19Z)/24:0/0:0) => Cytidine monophosphate + PE(22:5(7Z,10Z,13Z,16Z,19Z)/24:0)
CDP-Ethanolamine + DG(22:5(7Z,10Z,13Z,16Z,19Z)/24:1(15Z)/0:0) => Cytidine monophosphate + PE(22:5(7Z,10Z,13Z,16Z,19Z)/24:1(15Z))
CDP-Ethanolamine + DG(22:6(4Z,7Z,10Z,13Z,16Z,19Z)/22:6(4Z,7Z,10Z,13Z,16Z,19Z)/0:0) => Cytidine monophosphate + PE(22:6(4Z,7Z,10Z,13Z,16Z,19Z)/22:6(4Z,7Z,10Z,13Z,16Z,19Z))
CDP-Ethanolamine + DG(22:6(4Z,7Z,10Z,13Z,16Z,19Z)/24:0/0:0) => Cytidine monophosphate + PE(22:6(4Z,7Z,10Z,13Z,16Z,19Z)/24:0)
CDP-Ethanolamine + DG(22:6(4Z,7Z,10Z,13Z,16Z,19Z)/24:1(15Z)/0:0) => Cytidine monophosphate + PE(22:6(4Z,7Z,10Z,13Z,16Z,19Z)/24:1(15Z))
CDP-Ethanolamine + DG(24:0/24:0/0:0) => Cytidine monophosphate + PE(24:0/24:0)
CDP-Ethanolamine + DG(14:1(9Z)/18:2(9Z,12Z)/0:0) => Cytidine monophosphate + PE(14:1(9Z)/18:2(9Z,12Z))
CDP-Ethanolamine + DG(24:0/24:1(15Z)/0:0) => Cytidine monophosphate + PE(24:0/24:1(15Z))
CDP-Ethanolamine + DG(24:1(15Z)/24:1(15Z)/0:0) => Cytidine monophosphate + PE(24:1(15Z)/24:1(15Z))
CDP-Ethanolamine + DG(14:1(9Z)/18:3(6Z,9Z,12Z)/0:0) => Cytidine monophosphate + PE(14:1(9Z)/18:3(6Z,9Z,12Z))
CDP-Ethanolamine + DG(14:1(9Z)/18:3(9Z,12Z,15Z)/0:0) => Cytidine monophosphate + PE(14:1(9Z)/18:3(9Z,12Z,15Z))
CDP-Ethanolamine + DG(14:1(9Z)/18:4(6Z,9Z,12Z,15Z)/0:0) => Cytidine monophosphate + PE(14:1(9Z)/18:4(6Z,9Z,12Z,15Z))
CDP-Ethanolamine + DG(14:1(9Z)/20:0/0:0) => Cytidine monophosphate + PE(14:1(9Z)/20:0)
CDP-Ethanolamine + 1,2-Diacyl-sn-glycerol => an L-1-Phosphatidylethanolamine + Cytidine monophosphate
CDP-Ethanolamine + DG(14:1(9Z)/20:1(11Z)/0:0) => Cytidine monophosphate + PE(14:1(9Z)/20:1(11Z))
CDP-Ethanolamine + DG(14:1(9Z)/20:2(11Z,14Z)/0:0) => Cytidine monophosphate + PE(14:1(9Z)/20:2(11Z,14Z))
CDP-Ethanolamine + DG(14:1(9Z)/20:3(5Z,8Z,11Z)/0:0) => Cytidine monophosphate + PE(14:1(9Z)/20:3(5Z,8Z,11Z))
CDP-Ethanolamine + DG(14:1(9Z)/20:3(8Z,11Z,14Z)/0:0) => Cytidine monophosphate + PE(14:1(9Z)/20:3(8Z,11Z,14Z))
CDP-Ethanolamine + DG(14:1(9Z)/20:4(5Z,8Z,11Z,14Z)/0:0) => Cytidine monophosphate + PE(14:1(9Z)/20:4(5Z,8Z,11Z,14Z))
CDP-Ethanolamine + DG(14:1(9Z)/20:4(8Z,11Z,14Z,17Z)/0:0) => Cytidine monophosphate + PE(14:1(9Z)/20:4(8Z,11Z,14Z,17Z))
CDP-Ethanolamine + DG(14:1(9Z)/20:5(5Z,8Z,11Z,14Z,17Z)/0:0) => Cytidine monophosphate + PE(14:1(9Z)/20:5(5Z,8Z,11Z,14Z,17Z))
CDP-Ethanolamine + DG(14:1(9Z)/22:0/0:0) => Cytidine monophosphate + PE(14:1(9Z)/22:0)
CDP-Ethanolamine + DG(14:1(9Z)/22:1(13Z)/0:0) => Cytidine monophosphate + PE(14:1(9Z)/22:1(13Z))
CDP-Ethanolamine + DG(14:1(9Z)/22:2(13Z,16Z)/0:0) => Cytidine monophosphate + PE(14:1(9Z)/22:2(13Z,16Z))
CDP-Ethanolamine + DG(14:1(9Z)/22:4(7Z,10Z,13Z,16Z)/0:0) => Cytidine monophosphate + PE(14:1(9Z)/22:4(7Z,10Z,13Z,16Z))
CDP-Ethanolamine + DG(14:1(9Z)/22:5(4Z,7Z,10Z,13Z,16Z)/0:0) => Cytidine monophosphate + PE(14:1(9Z)/22:5(4Z,7Z,10Z,13Z,16Z))
CDP-Ethanolamine + DG(14:1(9Z)/22:5(7Z,10Z,13Z,16Z,19Z)/0:0) => Cytidine monophosphate + PE(14:1(9Z)/22:5(7Z,10Z,13Z,16Z,19Z))
CDP-Ethanolamine + DG(14:1(9Z)/22:6(4Z,7Z,10Z,13Z,16Z,19Z)/0:0) => Cytidine monophosphate + PE(14:1(9Z)/22:6(4Z,7Z,10Z,13Z,16Z,19Z))
CDP-Ethanolamine + DG(14:1(9Z)/24:0/0:0) => Cytidine monophosphate + PE(14:1(9Z)/24:0)
CDP-Ethanolamine + DG(14:1(9Z)/24:1(15Z)/0:0) => Cytidine monophosphate + PE(14:1(9Z)/24:1(15Z))
CDP-Ethanolamine + DG(15:0/15:0/0:0) => Cytidine monophosphate + PE(15:0/15:0)

Protein: Ethanolaminephosphotransferase 1 (gene SELI, UniProt Q17QM4, BMDBP00391) (part 2 of 6)